siponimod
Rattus norvegicus, Comparative Toxicogenomics Database, MeSH C578989

Siponimod results in increased expression of mRNA:
- Adm, Aspm, Bcl6b, Ccna2, Ccnb2, Cd93, Cdk1, Cks2, Cldn5, F2r, Hmgb2, Icam1, Icam2, Il2rg, Itga6, Kit, Meox1, Mki67, Mmrn2, Myadm, Mycn, Nrp2, Pecam1, Prnd, Prom1, Racgap1, Ralb, Sox18, Sox4, Sox7, Top2a (PMID 29556671)

Siponimod results in increased expression of protein alternative form:
- Pgf (PMID 29556671)

Effects on cell and tissue processes:
- siponimod results in decreased cell population proliferation, in Aorta, Endothelial Cells, Cells, Cultured (PMID 29556671)
